Curated chemical-gene interactions, Comparative Toxicogenomics Database
Organism: Rattus norvegicus

The compound results in decreased expression of protein:
- Fcer1g (PMID 1834581)

The compound binds to protein:
- Nr3c1 (PMID 16814)

Interactions in context:
- the compound inhibits the reaction [sephadex results in increased expression of EPX protein] (PMID 10850854)
- the compound inhibits the reaction [Acetylcholine results in increased phosphorylation of PPP1R14A protein] (PMID 18577381)
- the compound inhibits the reaction [[Antigens, Bacterial co-treated with Allergens] results in increased expression of and results in increased activity of RHOA protein] (PMID 18391481)
- the compound inhibits the reaction [[[Antigens, Bacterial co-treated with Allergens] results in increased expression of and results in increased activity of RHOA protein] which results in increased susceptibility to Acetylcholine] (PMID 18391481)
- the compound inhibits the reaction [[Antigens, Bacterial co-treated with Allergens] results in increased expression of RHOA mRNA] (PMID 18391481)

Compound: Beclomethasone (MeSH D001507)
